A compound

Properties
- Formula: C4H4O2
- Exact mass: 84.0211
- Mol weight: 84.07

Reactions
- Acetoacetate <=> this compound + H2O (R01367, EC 4.2.1.27)
- 3-Butyn-1-al + NAD+ + H2O <=> this compound + NADH + H+ (R05119)
- 3-Butyn-1-al + PQQ + H2O <=> this compound + PQQH2 (R05120)

Pathways
- Butanoate metabolism (map00650)
- Metabolic pathways (map01100)

Name of this compound: 3-Butynoate
KEGG compound C06144
Also called: But-3-ynoate

Cross-references
- CAS: 2345-51-9
- PubChem: 8400
- NIKKAJI: J247.950H
